Slc25a17 (MGI:MGI:1342248)
GO-CAM causal activity model. Organism: Mus musculus.

Other statements:
- Slc25a17 (located in mitochondrion (part of brain)) [high throughput direct assay: PMID 14651853]
- Slc25a17 (located in mitochondrion (part of heart)) [high throughput direct assay: PMID 14651853]
- Slc25a17 (located in mitochondrion (part of liver)) [high throughput direct assay: PMID 14651853]
- Slc25a17 (located in mitochondrion (part of metanephros)) [high throughput direct assay: PMID 14651853]
- Slc25a17 (located in peroxisomal membrane) [direct assay: PMID 9874197]